MNXR154089: reaction in the MetaNetX namespace

Reaction: 6'-beta-hydroxy-lovastatin-acid form (MNXM744464) [side 1] = 6'-beta-hydroxy-lovastatin-acid form (MNXM744464) [side 2]
Mass and charge balanced. Transport between compartments.
Compounds:
- 6'-beta-hydroxy-lovastatin-acid form (MNXM744464; biggM:6hlvstacid), C24H38O7, charge 0, SMILES CCC(C)C(=O)OC1CC(C)(O)C=C2C=CC(C)C(CCC(O)CC(O)CC(=O)O)C21

The same reaction in each source database:
- BiGG 6HLVSTACIDitr: 6'-beta-hydroxy-lovastatin-acid form [cytosol] = 6'-beta-hydroxy-lovastatin-acid form [endoplasmic reticulum]
- VMH 6HLVSTACIDitr: 6-beta-hydroxy-lovastatin-acid form [endoplasmic reticulum] => 6-beta-hydroxy-lovastatin-acid form [cytosol]
